MNXR97835: Adenylate kinase

Reaction: Ttp (MNXM148527) + dTMP (MNXM257) = dTDP (MNXM152) + 5-methyl-UDP (MNXM83408)
Not balanced or not checked.

The same reaction in each source database:
- BiGG DYTK2 (Adenylate kinase): DTDP C10H13N2O11P2 + Tdp = DTMP C10H13N2O8P + Ttp
